A compound

[Properties]
* Formula: C50H80O24
* Exact mass: 1064.504
* Mol weight: 1065.1558

[Classification]
* Glycosides > O-glycosides > Saponins > Steroid

This compound is Sibiricoside B.
KEGG compound C17537

[Cross-references]
* PubChem: 96023882
* ChEBI: 81169
